Kinetic measurements of one enzymatic reaction
Glycine max: sterol 24-C-methyltransferase (EC 2.1.1.41), Q43445. Source: Identification and characterization of an S-adenosyl-L-methionine: delta 24-sterol-C-methyltransferase cDNA from soybean (PMID 8621604).
  - forward direction

Reaction: 2 S-Adenosyl-L-methionine + Desmosterol <-> 2 S-Adenosyl-L-homocysteine + Phytosterol (SABIO-RK)
MetaNetX Reaction: MNXR151518